CSRP2 (cysteine and glycine-rich protein 2)
Signalling relations curated in SPIKE. Organism: Homo sapiens.

Interacts with: ATN1 (Y2H) [PMID 16713569]